# Odorant family 7
Organism: Homo sapiens
Source: GPCRdb, subfamily

Members (11):
- OR7A10, OR7A17, OR7A5, OR7C1, OR7C2, OR7D2, OR7D4, OR7E24, OR7G1, OR7G2, OR7G3